IQCA1-AS1 (Homo sapiens): relations recorded in Comparative Toxicogenomics Database

IQCA1-AS1 is affected by aristolochic acid A [PMID 33212167].